secondary transporters in Clostridioides difficile 630
Subsystem of Larocque2014 - Metabolic reconstruction of Clostridium difficile pathogenic strain 630 (iMLTC806cdf) (BioModels MODEL1409240004), a genome-scale metabolic model of Clostridioides difficile 630. It holds 38 reactions.

- H+ [extracellular] + alpha-D-mannose [extracellular] => H+ [cytosol] + alpha-D-mannose [cytosol]. alpha-D-mannose Transport, no gene assigned.
- alpha-D-glucose [extracellular] + H+ [extracellular] => H+ [cytosol] + alpha-D-glucose [cytosol]. alpha-D-glucose Transport, no gene assigned.
- H+ [extracellular] + uridine [extracellular] => H+ [cytosol] + uridine [cytosol]. uridine transport, no gene assigned.
- H+ [extracellular] + uracil [extracellular] => H+ [cytosol] + uracil [cytosol]. uracil transport, no gene assigned.
- H+ [cytosol] + Na+ [extracellular] <=> H+ [extracellular] + Na+ [cytosol]. sodium ion:proton antiporter, no gene assigned.
- Na+ [cytosol] + Ca2+ [extracellular] => Na+ [extracellular] + Ca2+ [cytosol]. Calcium:Sodium antiport, no gene assigned.
- H+ [extracellular] + D-xylose [extracellular] => H+ [cytosol] + D-xylose [cytosol]. D-xylose Transport, no gene assigned.
- H+ [cytosol] + acetate [cytosol] <=> H+ [extracellular] + acetate [extracellular]. Acetate Transport, no gene assigned.
- H+ [extracellular] + D-gluconate [extracellular] => H+ [cytosol] + D-gluconate [cytosol]. gluconate permease, no gene assigned.
- phosphate [extracellular] + Na+ [extracellular] => phosphate [cytosol] + Na+ [cytosol]. sodium-dependent phosphate transporter, no gene assigned.
- H+ [extracellular] + deoxyadenosine [extracellular] => H+ [cytosol] + deoxyadenosine [cytosol]. deoxyadenosine transport, no gene assigned.
- H+ [extracellular] + deoxycytidine [extracellular] => H+ [cytosol] + deoxycytidine [cytosol]. deoxycytidine transport, no gene assigned.
- H+ [extracellular] + cellobiose [extracellular] => H+ [cytosol] + cellobiose [cytosol]. cellobiose import, no gene assigned.
- H+ [extracellular] + thymidine [extracellular] => H+ [cytosol] + thymidine [cytosol]. thymidine transport, no gene assigned.
- H+ [cytosol] + (S)-malate [extracellular] => H+ [extracellular] + (S)-malate [cytosol]. (S)-malate transport, no gene assigned.
- H+ [extracellular] + riboflavin [extracellular] <=> H+ [cytosol] + riboflavin [cytosol]. riboflavin transport, no gene assigned.
- H+ [extracellular] + hypoxanthine [extracellular] => H+ [cytosol] + hypoxanthine [cytosol]. hypoxanthine transport, no gene assigned.
- H+ [extracellular] + 2-dehydro-3-deoxy-D-gluconate [extracellular] => H+ [cytosol] + 2-dehydro-3-deoxy-D-gluconate [cytosol]. 2-keto-3-deoxygluconate permease, no gene assigned.
- H+ [extracellular] + Na+ [extracellular] => H+ [cytosol] + Na+ [cytosol]. sodium:H+ symporter, no gene assigned.
- H+ [extracellular] + D-sorbitol [extracellular] => H+ [cytosol] + D-sorbitol [cytosol]. D-sorbitol import, no gene assigned.
- H+ [extracellular] + maltose [extracellular] => H+ [cytosol] + maltose [cytosol]. maltose import, no gene assigned.
- H+ [extracellular] + K+ [extracellular] => H+ [cytosol] + K+ [cytosol]. potassium ion uptake, no gene assigned.
- H+ [extracellular] + cytosine [extracellular] => H+ [cytosol] + cytosine [cytosol]. cytosine:H+ cotransport, no gene assigned.
- H+ [extracellular] + sucrose [extracellular] => H+ [cytosol] + sucrose [cytosol]. sucrose import, no gene assigned.
- H+ [extracellular] + inosine [extracellular] => H+ [cytosol] + inosine [cytosol]. inosine transport, no gene assigned.
- H+ [extracellular] + 4-aminobenzoate-glutamate [extracellular] => H+ [cytosol] + 4-aminobenzoate-glutamate [cytosol]. aminobenzoyl-glutamate transport, no gene assigned.
- H+ [extracellular] + L-arabinose [extracellular] => H+ [cytosol] + L-arabinose [cytosol]. L-arabinose import, no gene assigned.
- H+ [extracellular] + N-acetylneuraminate [extracellular] => H+ [cytosol] + N-acetylneuraminate [cytosol]. Transport of N-acetylneuraminate, no gene assigned.
- H+ [extracellular] + xanthine [extracellular] => H+ [cytosol] + xanthine [cytosol]. xanthine permease, no gene assigned.
- H+ [extracellular] + beta-D-galactose [extracellular] => H+ [cytosol] + beta-D-galactose [cytosol]. beta-D-galactose import, no gene assigned.
- Na+ [extracellular] + sulfite [extracellular] => Na+ [cytosol] + sulfite [cytosol]. sodium:sulfite symporter, no gene assigned.
- uracil [extracellular] + xanthine [extracellular] => uracil [cytosol] + xanthine [cytosol]. xanthine:uracil cotransport, no gene assigned.
- Na+ [extracellular] + L-alanine [extracellular] => Na+ [cytosol] + L-alanine [cytosol]. sodium ion:alanine symporter, no gene assigned.
- H+ [extracellular] + adenosine [extracellular] => H+ [cytosol] + adenosine [cytosol]. adenosine transport, no gene assigned.
- H+ [extracellular] + beta-D-glucose [extracellular] => H+ [cytosol] + beta-D-glucose [cytosol]. beta-D-glucose import, no gene assigned.
- 2 Na+ [extracellular] + L-glutamate [extracellular] => L-glutamate [cytosol] + 2 Na+ [cytosol]. glutamate:sodium cotransport, no gene assigned.
- H+ [extracellular] + chorismate [extracellular] <=> H+ [cytosol] + chorismate [cytosol]. chorismate transport, no gene assigned.
- Na+ [extracellular] + L-aspartate [extracellular] => Na+ [cytosol] + L-aspartate [cytosol]. proton/sodium ion:glutamate/aspartate symporter, no gene assigned.